beta-hydroxydecanoyl-beta-hydroxydecanoyl-S-CoA (cpd17045) in ModelSEED biochemistry

formula C41H68N7O20P3S, charge 0

Formed in:
- 2 (S)-Hydroxydecanoyl-CoA <=> CoA + beta-hydroxydecanoyl-beta-hydroxydecanoyl-S-CoA (rxn13888)
Consumed in:
- H2O + beta-hydroxydecanoyl-beta-hydroxydecanoyl-S-CoA <=> CoA + 3-hydroxydecanoyl-3-hydroxydecanoate (rxn13796)